Drug: Pobilukast edamine (USAN)
KEGG drug D02848

## Properties
Formula: C26H34O5S. C2H8N2. H2O
Exact mass: 536.2920
Mol weight: 536.73

## Efficacy
Antiasthmatic, Leukotriene receptor antagonist

## Targets
CYSLTR1

## Pathways of the targets
Neuroactive ligand-receptor interaction (hsa04080)

## Class
Anti-allergic agent
DG01541  Cysteinyl leukotriene receptor antagonist

## Classification
Drug groups > Anti-allergic agent > DG01541  Cysteinyl leukotriene receptor antagonist
Target-based classification of drugs > G Protein-coupled receptors > Rhodopsin family > Cysteinyl leukotriene > CYSLTR1

## Cross-references
CAS: 137232-03-2
PubChem: 17397005
LigandBox: D02848
